Target: OTUD6B
Organism: Homo sapiens
Identifier: Q8N6M0
Protein name: Deubiquitinase OTUD6B

Regulation collected from pathway and interaction resources:
- ESR1 (Estrogen receptor) regulates transcription of OTUD6B [HOCOMOCO, HTRIdb, PAZAR, DoRothEA confidence C; PMID 18414489]

Intercellular roles and location: intracellular
NetPath pathways: Epidermal growth factor receptor (EGFR)